Candidate Homo sapiens genes, from OCR of the figure and alias matching: IRF3, MAVS, STAT2, STAT1, IFNAR2, JAK1, TYK2, IFNAR1

Caption: Schematic diagram of HSV-2 ICP22 inhibiting the host type I IFN pathway. (A) The mechanism by which HSV-2 blocks the IRF-3 signal transduction pathway. HSV-2 infection yields a number of byproducts, such as dsRNA, which can be recognized by RIG-I and activate the RIG-I/Mda-5 pathway, thereby promoting IFN-β transcription. Under HSV-2 infection conditions, ICP22 interacts with the DNA binding domain of IRF-3, resulting in the suppression of IRF-3 association with the IFN-β promoter. Ultimately, the production of IFN-β is suppressed by HSV-2, contributing to viral immune evasion(94). (B) The mechanism by which HSV-2 ICP22 blocks the IFN-β-mediated signaling pathway. Type I IFNs are usually expressed at low levels and can be induced by viral infection. After IFN-1 binds to receptors on the cell surface, Jak1 and Tyk2 are activated, leading to tyrosine phosphorylation of STAT1 and STAT2. Phosphorylated STATs dimerize and associate with IRF9 to form ISGF3. ISGF3 translocates to the nucleus and binds to ISRE to activate the transcription of ISG so that the cell is in an antiviral state. After HSV-2 infection, ICP22 induces ubiquitination and degradation of STAT1, STAT2 and IRF9, thereby blocking ISGF3 nuclear translocation. Finally, the production of ISG is inhibited by HSV-2, which promotes the immune escape of HSV-2(100). VZV IE63 interferes with type I IFN-mediated activation of JAK-STAT signaling by degrading IRF9, thereby inhibiting the expression of interferon-stimulated genes.
Paper: ICP22/IE63 Mediated Transcriptional Regulation and Immune Evasion: Two Important Survival Strategies for Alphaherpesviruses. Qing He, et al. Front Immunol. 2021;12:743466. PMC8674840, F5
Pathway figure: ICP22/IE63 Mediated Transcriptional Regulation and Immune Evasion: Two Important Survival Strategies for Alphaherpesviruses
